A mathematical model

Compartments: cell (size 1) NCIT:C12508, NCIT:C13002; extracellular (size 0.240633) GO:0005576; vessel (size 0.06842) NCIT:C12679; default (size 1)

Species
- H_super__plus__endsuper__sub_i_endsub_: symbol s1; ion; in cell; initial 7.94e-05; CHEBI:15378
- H_super__plus__endsuper__sub_o_endsub_: symbol s2; ion; in default; initial 1e-12; CHEBI:15378
- OH_super__minus__endsuper__sub_i_endsub_: symbol s7; ion; in cell; initial 1e-12; CHEBI:16234
- OH_super__minus__endsuper__sub_o_endsub_: symbol s8; ion; in default; initial 1e-12; CHEBI:16234
- pH_sub_i_endsub_: symbol s22; simple molecule; in cell; initial 7.1; fixed
- Na_super__plus__endsuper__sub_i_endsub_: symbol s24; ion; in cell; initial 5; CHEBI:29101
- Na_super__plus__endsuper__sub_o_endsub_: symbol s25; ion; in default; initial 1e-12; CHEBI:29101
- HCO_sub_3_endsub__super__minus__endsuper__sub_i_endsub_: symbol s26; ion; in cell; initial 25; CHEBI:17544
- HCO_sub_3_endsub__super__minus__endsuper__sub_o_endsub_: symbol s27; ion; in default; initial 1e-12; CHEBI:17544
- Cl_super__minus__endsuper__sub_i_endsub_: symbol s28; ion; in cell; initial 1e-12; CHEBI:17996
- Cl_super__minus__endsuper__sub_o_endsub_: symbol s29; ion; in default; initial 1e-12; CHEBI:17996
- ATP: symbol s30; protein; in cell; initial 7; CHEBI:15422
- ADP: symbol s31; protein; in cell; initial 1e-12; CHEBI:16761
- P_sub_i_endsub_: symbol s32; ion; in cell; initial 7; CHEBI:24838. Initial value 6.94 mM from Kashiwaya et al_1994_Control of glucose utilization in working perfused rat heart
- CrP: symbol s33; protein; in cell; initial 25; CHEBI:58092
- Cr: symbol s34; protein; in cell; initial 1e-12; CHEBI:16919
- AMP: symbol s35; protein; in cell; initial 1e-05; CHEBI:16027
- Glycogen: symbol s36; protein; in cell; initial 21.4; CHEBI:28087
- L_super__minus__endsuper__sub_i_endsub_: symbol s38; protein; in cell; initial 0.683; CHEBI:24996
- Lactic Acid: symbol s52; protein; in cell; initial 155.84; CHEBI:28358
- G6P: symbol s57; protein; in cell; initial 0.169; CHEBI:4170
- F6P: symbol s58; protein; in cell; initial 0.041; CHEBI:88003
- GAP: symbol s59; protein; in cell; initial 0.00162; CHEBI:17138
- PEP: symbol s60; protein; in cell; initial 0.013; CHEBI:18021
- CO_sub_2_endsub_: symbol s64; ion; in cell; initial 1e-12; CHEBI:16526
- F16BP: symbol s66; protein; in cell; initial 0.000678; CHEBI:78682
- DHAP: symbol s67; protein; in cell; initial 0.036; CHEBI:16108
- 13BPG: symbol s68; protein; in cell; initial 0.000869; CHEBI:89363
- 3PG: symbol s69; protein; in cell; initial 0.071; CHEBI:57998
- 2PG: symbol s70; protein; in cell; initial 0.009; CHEBI:88350
- H_sub_2_endsub_O: symbol s71; protein; in cell; initial 1e-12; CHEBI:15377
- G1P: symbol s72; protein; in cell; initial 0.02; CHEBI:16077
- UDPG: symbol s73; protein; in cell; initial 0.099; CHEBI:18066
- UTP: symbol s74; protein; in cell; initial 0.194; CHEBI:15713
- UDP: symbol s75; protein; in cell; initial 0.034; CHEBI:17659
- 6PGN: symbol s76; protein; in cell; initial 1e-12; CHEBI:16938
- Glycerol-3-P: symbol s77; protein; in cell; initial 0.158; CHEBI:15978
- s78: degraded; in cell; initial 1e-12; fixed
- PYR: symbol s61; protein; in cell; initial 0.055; CHEBI:15361
- G16BP: symbol s79; protein; in cell; initial 0.007; CHEBI:17680
- O_sub_2,e_endsub: symbol s82; ion; in extracellular; initial 0.128856; CHEBI:33263
- Mb: symbol s83; protein; in cell; initial 0.00543; CHEBI:7044
- MbO_sub_2_endsub_: symbol s84; protein; in cell; initial 0.185; CHEBI:7044
- O_sub_2_endsub: symbol s65; ion; in cell; initial 0.110169; CHEBI:33263
- O_sub_2,v_endsub: symbol s81; ion; in vessel; initial 0.132593; fixed; CHEBI:33263
- NAD: symbol s62; protein; in cell; initial 2.2565; fixed; CHEBI:13389
- NADH: symbol s63; protein; in cell; initial 0.7135; fixed; CHEBI:16908
- L_super__minus__endsuper__sub_o_endsub_: symbol s39; protein; in default; initial 1.13; fixed; CHEBI:24996
- Glucose: symbol s56; protein; in cell; initial 1.91; fixed; CHEBI:17234

Reactions
1. re2: Na_super__plus__endsuper__sub_o_endsub_ => Na_super__plus__endsuper__sub_i_endsub_
   rate = Constant_flux__irreversible(J_NHE)
2. re3: Na_super__plus__endsuper__sub_o_endsub_ => Na_super__plus__endsuper__sub_i_endsub_
   rate = Constant_flux__irreversible(J_NHS)
3. re4: HCO_sub_3_endsub__super__minus__endsuper__sub_o_endsub_ => HCO_sub_3_endsub__super__minus__endsuper__sub_i_endsub_
   rate = Constant_flux__irreversible(J_NHS)
4. re5: HCO_sub_3_endsub__super__minus__endsuper__sub_i_endsub_ => HCO_sub_3_endsub__super__minus__endsuper__sub_o_endsub_
   rate = Constant_flux__irreversible(J_AE)
5. re6: Cl_super__minus__endsuper__sub_o_endsub_ => Cl_super__minus__endsuper__sub_i_endsub_
   rate = Constant_flux__irreversible(J_AE)
6. re7: Cl_super__minus__endsuper__sub_o_endsub_ => Cl_super__minus__endsuper__sub_i_endsub_
   rate = Constant_flux__irreversible(J_CHE)
7. re8: OH_super__minus__endsuper__sub_i_endsub_ => OH_super__minus__endsuper__sub_o_endsub_
   rate = Constant_flux__irreversible(J_CHE)
8. ATPase (ATP Consumption): ATP => ADP + P_sub_i_endsub_ + H_super__plus__endsuper__sub_i_endsub_
   rate = c1 * Function_for_ATPase__ATP_Consumption(VR_cellcyto, X_atpase, c1, level, s30)
9. Creatine Kinase: ADP + CrP => ATP + Cr
   rate = c1 * k1 * s31 * s33
   with k1 = 0.1
10. Adenylate Kinase (dissociation): 2 ADP => ATP + AMP
   rate = c1 * Function_for_Adenylate_Kinase(K_AK, X_AK, c1, s30, s31, s35)
11. Lactate Flux (in): L_super__minus__endsuper__sub_o_endsub_ => L_super__minus__endsuper__sub_i_endsub_
   rate = Function_for_Lactate_Flux__in(Km_Lac_flux_in, Vmax_Lac_flux_in, s39)
12. co-Lactate Flux (in): H_super__plus__endsuper__sub_o_endsub_ => H_super__plus__endsuper__sub_i_endsub_
   rate = Constant_flux__irreversible(rateOf_re15)
13. Lactate Flux (out): L_super__minus__endsuper__sub_i_endsub_ => L_super__minus__endsuper__sub_o_endsub_
   rate = Function_for_Lactate_Flux__out(Km_Lac_flux_out, Vmax_Lac_flux_out, s38)
14. co-Lactate Flux (out): H_super__plus__endsuper__sub_i_endsub_ => H_super__plus__endsuper__sub_o_endsub_
   rate = Constant_flux__irreversible(rateOf_re20)
15. re22: L_super__minus__endsuper__sub_i_endsub_ + H_super__plus__endsuper__sub_i_endsub_ => Lactic Acid
   rate = c1 * Function_for_re22(H_active, K_Lac, X_Lac, c1, s38, s52)
16. Hexokinase: Glucose + ATP => G6P + ADP + H_super__plus__endsuper__sub_i_endsub_
   rate = c1 * Function_for_Hexokinase(Km_ATP_hk, Kmf_hk, Kmr_hk, Vf_hk, Vr_hk, c1, s30, s56, s57, switch_kashi)
17. Phosphoglucose Isomerase (forward): G6P => F6P
   rate = c1 * Function_for_Phosphoglucose_Isomerase__forward(Kmf_pgi, Kmr_pgi, Vf_pgi, Vr_pgi, c1, s57, s58, switch_kashi)
18. Phosphfructokinase: F6P + ATP => F16BP + ADP + H_super__plus__endsuper__sub_i_endsub_
   rate = c1 * Function_for_Phosphfructokinase(Km_ATP_pfk, Kmf_pfk, Vf_pfk, c1, s30, s58, switch_kashi)
19. Fructose-bisphosphate Aldolase: F16BP => GAP + DHAP
   rate = c1 * Function_for_Fructose_bisphosphate_Aldolase(Kmf_fbp, Vf_fbp, c1, s66, switch_kashi)
20. Triosephosphate Isomerase: DHAP => GAP
   rate = c1 * Function_for_Triosephosphate_Isomerase(Kmf_tpi, Vf_tpi, c1, s67, switch_kashi)
21. Glyceraldehyde 3-Phosphate Dehydrogenase: GAP + NAD + P_sub_i_endsub_ => 13BPG + NADH + H_super__plus__endsuper__sub_i_endsub_
   rate = c1 * Function_for_Glyceraldehyde_3_Phosphate_Dehydrogenase(Km_NAD, Kmf_gapdh, Vf_gapdh, c1, s59, s62, switch_kashi)
22. Phosphoglycerate Kinase: 13BPG + ADP => 3PG + ATP
   rate = c1 * Function_for_Phosphoglycerate_Kinase(Km_ADP_pgk, Km_ATP_pgk, Kmf_pgk, Kmr_pgk, Vf_pgk, Vr_pgk, c1, s30, s31, s68, s69, switch_kashi)
23. Phosphoglycerate Mutase: 3PG => 2PG
   rate = c1 * Function_for_Phosphoglycerate_Mutase(Kmf_pglym, Kmr_pglym, Vf_pglym, Vr_pglym, c1, s69, s70, switch_kashi)
24. Enolase: 2PG => PEP + H_sub_2_endsub_O
   rate = c1 * Function_for_Enolase(Kmf_eno, Kmr_eno, Vf_eno, Vr_eno, c1, s60, s70, switch_kashi)
25. Pyruvate Kinase: PEP + ADP + H_super__plus__endsuper__sub_i_endsub_ => PYR + ATP
   rate = c1 * Function_for_Pyruvate_Kinase(Km_ADP_pk, Kmf_pk, Kmr_pk, Vf_pk, Vr_pk, c1, s31, s60, s61, switch_kashi)
26. Phosphoglucomutase: G1P => G6P
   rate = c1 * Function_for_Phosphoglucomutase(Kmf_pgm, Kmr_pgm, Vf_pgm, Vr_pgm, c1, s57, s72, switch_GSGP)
27. re48: G1P + UTP => UDPG + 2 P_sub_i_endsub_
   catalyst: AMP
   rate = c1 * Function_for_re48(K_up, Km_AMP_2, X_up, c1, f_up_eq, h, s35, s72, s73)
28. Glycogen Synthase D-form: UDPG => Glycogen + UDP
   catalyst: AMP
   rate = c1 * Function_for_Glycogen_Synthase_D_form(Km_AMP_2, Kmf_gs_D_form, Vf_gs_D_form, c1, h, s35, s73)
29. Glycogen Phosphorylase: Glycogen + P_sub_i_endsub_ => G1P
   catalyst: AMP
   rate = c1 * Function_for_Glycogen_Phosphorylase(Km_AMP_2, Kmf_gp, Kmr_gp, Vf_gp, Vr_gp, c1, h, s35, s36, s72)
30. Lactate Dehydrogenase: PYR + NADH + H_super__plus__endsuper__sub_i_endsub_ => L_super__minus__endsuper__sub_i_endsub_ + NAD
   rate = c1 * Function_for_Lactate_Dehydrogenase(Km_NADH, Kmf_ldh, Vf_ldh, c1, s61, s63, switch_LDH)
31. G6P Dehydrogenase: G6P => 6PGN + P_sub_i_endsub_
   rate = c1 * Function_for_G6P_Dehydrogenase(c1, rateOf_re37, switch_kashi, v_PGI_ss)
32. Glycogen Synthase I-form: UDPG => Glycogen + UDP
   catalyst: AMP
   rate = c1 * Function_for_Glycogen_Synthase_I_form(Km_AMP_2, Kmf_gs_I_form, Vf_gs_I_form, c1, h, s35, s73)
33. re54: DHAP + NADH => Glycerol-3-P + NAD
   rate = c1 * Function_for_re54(Kia_NADH, Km_DHAP, Km_NADH_re54, c1, s63, s67, vf)
   with vf = 20
34. re55: Glycerol-3-P => s78 + P_sub_i_endsub_
   rate = c1 * Function_for_re55(c1, rateOf_re54)
35. Mitochondrial Oxidation of Pyruvate: 15 ADP + PYR + 3 O_sub_2_endsub + 15 P_sub_i_endsub_ + NADH => 15 ATP + 3 CO_sub_2_endsub_ + NAD
   rate = c1 * Function_for_Mitochondrial_Oxidation_of_Pyruvate(Km_ADP, Km_O2, c1, rateOf_re46, s31, s65)
36. re58: 13BPG + G1P => 3PG + G16BP
   rate = c1 * Function_for_re58(Km_G1P, Km_GBP, Kmf_GBPS, Kmr_GBPS, Vf_GBPS, Vr_GBPS, c1, s68, s69, s72, s79, switch_kashi)
37. re59: G16BP => s78 + 2 P_sub_i_endsub_
   rate = c1 * Function_for_re59(c1, rateOf_re58)
38. re60: O_sub_2,e_endsub => O_sub_2_endsub
   rate = Function_for_re60(PS_ec, s65, s82)
39. re61: O_sub_2,v_endsub => O_sub_2,e_endsub
   rate = Function_for_re61(PS_ve, s81, s82)
40. re62: Mb + O_sub_2_endsub => MbO_sub_2_endsub_
   rate = c1 * Function_for_re62(c1, k_a, k_d, s65, s83, s84)

Rules and equations
- J_NHE = 1 / 60 * (20.6093 * s22^4 - 606.556 * s22^3 + 6701.07 * s22^2 - 32930.5 * s22 + 60727.9)
- J_CHE = 1 / 60 * ((-0.272561) * s22^4 + 12.313 * s22^3 - 181.77 * s22^2 + 1108.62 * s22 - 2422.84)
- J_NHS = 1 / 60 * (2.32901 * s22^3 - 45.1765 * s22^2 + 286.771 * s22 - 592.168)
- J_AE = 1 / 60 * ((-15.2267) * s22^4 + 302.259 * s22^3 - 1823.15 * s22^2 + 1976.5 * s22 + 8383.53)
- rateOf_re37 = re37
- rateOf_re54 = re54
- rateOf_re20 = re20
- H_active = 1000 * 10^(-s22)
- rateOf_re15 = re15
- rateOf_re46 = re46
- rateOf_re58 = re58
- HCO3_i = HCO3_o * 10^(s22 - pH_o)
- beta_CO2 = 2.3 * HCO3_i
- beta_i = (-28) * s22 + 222.6

Functions
- Constant_flux__irreversible(v) = v
- Function_for_Triosephosphate_Isomerase(Kmf_tpi, Vf_tpi, c1, s67, switch_kashi) = Vf_tpi * s67 / (Kmf_tpi + s67) * switch_kashi / c1
- Function_for_re48(K_up, Km_AMP_2, X_up, c1, f_up_eq, h, s35, s72, s73) = X_up * (K_up * s72 - s73 * f_up_eq) / (1 + Km_AMP_2^h / s35^h) / c1
- Function_for_re58(Km_G1P, Km_GBP, Kmf_GBPS, Kmr_GBPS, Vf_GBPS, Vr_GBPS, c1, s68, s69, s72, s79, switch_kashi) = (Vf_GBPS * s68 / (Kmf_GBPS * (1 + Km_G1P / s72)) - Vr_GBPS * s69 / (Kmr_GBPS * (1 + Km_GBP / s79))) / (1 + s68 / Kmf_GBPS + s69 / Kmr_GBPS) * switch_kashi / c1
- Function_for_Glyceraldehyde_3_Phosphate_Dehydrogenase(Km_NAD, Kmf_gapdh, Vf_gapdh, c1, s59, s62, switch_kashi) = Vf_gapdh * s59 / (Kmf_gapdh + s59) / (1 + Km_NAD / s62) * switch_kashi / c1
- Function_for_G6P_Dehydrogenase(c1, rateOf_re37, switch_kashi, v_PGI_ss) = 0.095 * rateOf_re37 / v_PGI_ss * switch_kashi / c1
- Function_for_re60(PS_ec, s65, s82) = PS_ec * (s82 - s65)
- Function_for_Glycogen_Synthase_I_form(Km_AMP_2, Kmf_gs, Vf_gs, c1, h, s35, s73) = Vf_gs * s73 / ((Kmf_gs + s73) * (1 + Km_AMP_2^h / s35^h)) / c1
- Function_for_Lactate_Flux__in(Km, Vmax, s39) = Vmax * s39 / (Km + s39)
- Function_for_re54(Kia_NADH, Km_DHAP, Km_NADH, c1, s63, s67, vf) = vf * s67 * s63 / (Kia_NADH * Km_DHAP + Km_DHAP * s63 + Km_NADH * s67 + s67 * s63) / c1
- Function_for_re59(c1, rateOf_re58) = rateOf_re58 / c1
- Function_for_re61(PS_ve, s81, s82) = PS_ve * (s81 - s82)
- Function_for_re22(H_active, K_Lac, X_Lac, c1, s38, s52) = X_Lac * (1 / K_Lac * s38 * H_active - s52) / c1
- Function_for_re62(c1, k_a, k_d, s65, s83, s84) = (k_a * s83 * s65 - k_d * s84) / c1
- Function_for_Phosphfructokinase(Km_ATP, Kmf_pfk, Vf_pfk, c1, s30, s58, switch_kashi) = Vf_pfk * s58 / (Kmf_pfk + s58) / (1 + Km_ATP / s30) * switch_kashi / c1
- Function_for_re55(c1, rateOf_re54) = rateOf_re54 / c1
- Function_for_Adenylate_Kinase(K_AK, X_AK, c1, s30, s31, s35) = X_AK * (K_AK * s31 * s31 - s35 * s30) / c1
- Function_for_Phosphoglucomutase(Kmf_pgm, Kmr_pgm, Vf_pgm, Vr_pgm, c1, s57, s72, switch_GSGP) = (Vf_pgm * s72 / Kmf_pgm - Vr_pgm * s57 / Kmr_pgm) / (1 + s72 / Kmf_pgm + s57 / Kmr_pgm) * switch_GSGP / c1
- Function_for_Mitochondrial_Oxidation_of_Pyruvate(Km_ADP, Km_O2, c1, rateOf_re46, s31, s65) = rateOf_re46 * s31 / (s31 + Km_ADP) * s65 / (s65 + Km_O2) / c1
- Function_for_Hexokinase(Km_ATP, Kmf_hk, Kmr_hk, Vf_hk, Vr_hk, c1, s30, s56, s57, switch_kashi) = (Vf_hk * s56 / (Kmf_hk * (1 + Km_ATP / s30)) - Vr_hk * s57 / Kmr_hk) / (1 + s56 / Kmf_hk + s57 / Kmr_hk) * switch_kashi / c1
- Function_for_ATPase__ATP_Consumption(VR_cellcyto, X_atpase, c1, level, s30) = level * VR_cellcyto * X_atpase * 1 / (1 + exp((-(s30 - 0.001)) / 0.0001)) / c1
- Function_for_Glycogen_Synthase_D_form(Km_AMP_2, Kmf_gs, Vf_gs, c1, h, s35, s73) = Vf_gs * s73 / ((Kmf_gs + s73) * (1 + Km_AMP_2^h / s35^h)) / c1
- Function_for_Fructose_bisphosphate_Aldolase(Kmf_fbp, Vf_fbp, c1, s66, switch_kashi) = Vf_fbp * s66 / (Kmf_fbp + s66) * switch_kashi / c1
- Function_for_Lactate_Flux__out(Km, Vmax, s38) = Vmax * s38 / (Km + s38)
- Function_for_Phosphoglycerate_Mutase(Kmf_pgm, Kmr_pgm, Vf_pgm, Vr_pgm, c1, s69, s70, switch_kashi) = (Vf_pgm * s69 * 1 / (1 + exp((-(s69 - 0.0001)) / 1e-05)) / Kmf_pgm - Vr_pgm * s70 * 1 / (1 + exp((-(s70 - 0.0001)) / 1e-05)) / Kmr_pgm) / (1 + s69 / Kmf_pgm + s70 / Kmr_pgm) * switch_kashi / c1
- Function_for_Pyruvate_Kinase(Km_adp, Kmf_pk, Kmr_pk, Vf_pk, Vr_pk, c1, s31, s60, s61, switch_kashi) = (Vf_pk * s60 * 1 / (1 + exp((-(s60 - 0.0001)) / 1e-05)) / (Kmf_pk * (1 + Km_adp / s31)) - Vr_pk * s61 * 1 / (1 + exp((-(s61 - 0.0001)) / 1e-05)) / Kmr_pk) / (1 + s60 / Kmf_pk + s61 / Kmr_pk) * switch_kashi / c1
- Function_for_Glycogen_Phosphorylase(Km_AMP_2, Kmf_gp, Kmr_gp, Vf_gp, Vr_gp, c1, h, s35, s36, s72) = (Vf_gp * s36 / Kmf_gp - Vr_gp * s72 / Kmr_gp) / ((1 + s36 / Kmf_gp + s72 / Kmr_gp) * (1 + Km_AMP_2^h / s35^h)) / c1
- Function_for_Lactate_Dehydrogenase(Km_NADH, Kmf_ldh, Vf_ldh, c1, s61, s63, switch_LDH) = Vf_ldh * s61 / (Kmf_ldh + s61) / (1 + Km_NADH / s63) * switch_LDH / c1
- Function_for_Phosphoglycerate_Kinase(Km_adp, Km_atp, Kmf_pgk, Kmr_pgk, Vf_pgk, Vr_pgk, c1, s30, s31, s68, s69, switch_kashi) = (Vf_pgk * s68 * 1 / (1 + exp((-(s68 - 0.0001)) / 1e-05)) / (Kmf_pgk * (1 + Km_adp / s31)) - Vr_pgk * s69 * 1 / (1 + exp((-(s69 - 0.0001)) / 1e-05)) / (Kmr_pgk * (1 + Km_atp / s30))) / (1 + s68 / Kmf_pgk + s69 / Kmr_pgk) * switch_kashi / c1
- Function_for_Phosphoglucose_Isomerase__forward(Kmf_pgi, Kmr_pgi, Vf_pgi, Vr_pgi, c1, s57, s58, switch_kashi) = (Vf_pgi * s57 / Kmf_pgi - Vr_pgi * s58 / Kmr_pgi) / (1 + s57 / Kmf_pgi + s58 / Kmr_pgi) * switch_kashi / c1
- Function_for_Enolase(Kmf_eno, Kmr_eno, Vf_eno, Vr_eno, c1, s60, s70, switch_kashi) = (Vf_eno * s70 * 1 / (1 + exp((-(s70 - 0.0001)) / 1e-05)) / Kmf_eno - Vr_eno * s60 * 1 / (1 + exp((-(s60 - 0.0001)) / 1e-05)) / Kmr_eno) / (1 + s70 / Kmf_eno + s60 / Kmr_eno) * switch_kashi / c1

Parameters
pH_o = 7.4 1; HCO3_o = 23 mmol; switch_kashi = 1 1; h = 1.5 mmol; Km_AMP_2 = 0.016 mmol; switch_GSGP = 1 1; switch_LDH = 1 1; level = 1 1; lowO2 = 0.0175; K_AK = 1; X_AK = 10000; VR_cellcyto = 1.4703
X_atpase = 0.39; K_CK = 1.66e+06; X_CK = 10000; Kmf_eno = 0.045; Kmr_eno = 0.089; Vf_eno = 1.85; Vr_eno = 2; Kmf_fbp = 0.038; Vf_fbp = 0.991667; Km_NAD = 0.058; Kmf_gapdh = 0.042; Vf_gapdh = 5.35
Kmf_gp = 0.1; Kmr_gp = 5; Vf_gp = 0.781667; Vr_gp = 55.8333; Kmf_gs_I_form = 0.08; Vf_gs_I_form = 0.146833; Kmf_gs_D_form = 1.42; Vf_gs_D_form = 0.146833; Km_ATP_hk = 0.236; Kmf_hk = 0.072; Kmr_hk = 0.042; Vf_hk = 0.55
Vr_hk = 0.000106; Km_NADH = 0.001; Kmf_ldh = 0.125; Vf_ldh = 23.9333; Km_Lac_flux_in = 2.2; Vmax_Lac_flux_in = 0.04817; Km_Lac_flux_out = 6.92; Vmax_Lac_flux_out = 0.1817; Km_ADP = 0.00107; Km_O2 = 0.00297; Km_ATP_pfk = 0.127; Kmf_pfk = 0.224
Vf_pfk = 1.32833; Kmf_pgm = 0.045; Kmr_pgm = 0.67; Vf_pgm = 1.93333; Vr_pgm = 1.12; Kmf_pgi = 0.425; Kmr_pgi = 0.175; Vf_pgi = 10.0667; Vr_pgi = 9.6; Km_ADP_pgk = 0.008; Km_ATP_pgk = 0.565; Kmf_pgk = 0.021
Kmr_pgk = 0.51; Vf_pgk = 251; Vr_pgk = 15.9833; Kmf_pglym = 0.145; Kmr_pglym = 0.139; Vf_pglym = 11.2333; Vr_pglym = 48; Km_ADP_pk = 0.00268; Kmf_pk = 0.11; Kmr_pk = 10; Vf_pk = 9.43333; Vr_pk = 0.00105
K_Lac = 0.12589; X_Lac = 10000; K_up = 4.36; X_up = 10000; f_up_eq = 8808; Kia_NADH = 0.00107; Km_DHAP = 0.3; Km_NADH_re54 = 0.00284; Km_G1P = 0.008; Km_GBP = 0.565; Kmf_GBPS = 0.021; Kmr_GBPS = 0.51
Vf_GBPS = 10; Vr_GBPS = 6; PS_ec = 10; PS_ve = 50; k_a = 15400; k_d = 60; Kmf_tpi = 1.53; Vf_tpi = 5.93333; v_PGI_ss = 0.22

Events
- Hypoxia: when time > 100, set s81 = lowO2

This is McDougal2017 - Metabolism in ischemic cardiomyocytes (BioModels BIOMD0000000961).

Publication: PMID 28487363
Annotated as: EFO:0002687, EFO:0003777, GO:0071456, GO:0006096, EFO:1001375, GO:0046034

Heart disease remains the leading cause of death globally. Although reperfusion following myocardial ischemia can prevent death by restoring nutrient flow, ischemia/reperfusion injury can cause significant heart damage. The mechanisms that drive ischemia/reperfusion injury are not well understood; currently, few methods can predict the state of the cardiac muscle cell and its metabolic conditions during ischemia. Here, we explored the energetic sustainability of cardiomyocytes, using a model for cellular metabolism to predict the levels of ATP following hypoxia. We modeled glycolytic metabolism with a system of coupled ordinary differential equations describing the individual metabolic reactions within the cardiomyocyte over time. Reduced oxygen levels and ATP consumption rates were simulated to characterize metabolite responses to ischemia. By tracking biochemical species within the cell, our model enables prediction of the cell’s condition up to the moment of reperfusion. The simulations revealed a distinct transition between energetically sustainable and unsustainable ATP concentrations for various energetic demands. Our model illustrates how even low oxygen concentrations allow the cell to perform essential functions. We found that the oxygen level required for a sustainable level of ATP increases roughly linearly with the ATP consumption rate. An extracellular O2 concentration of ~0.007 mM could supply basic energy needs in non-beating cardiomyocytes, suggesting that increased collateral circulation may provide an important source of oxygen to sustain the cardiomyocyte during extended ischemia. Our model provides a time-dependent framework for studying various intervention strategies to change the outcome of reperfusion.